Galactose metabolism in Escherichia coli O157:H7 (strain EC4115 / EHEC)

Class: Carbohydrate metabolism

Member: Galactokinase, gene galK (ECH74115_0860), UniProt B5YRF5, EC 2.7.1.6
  alpha-D-galactose + ATP = alpha-D-galactose 1-phosphate + ADP + H(+) [RHEA:13553]
  Location: Cytoplasm
  Function: Catalyzes the transfer of the gamma-phosphate of ATP to D-galactose to form alpha-D-galactose-1-phosphate (Gal-1-P).
  Evidence for the pathway: by sequence model
